MNXR103257: Photosystem I (red light-activated)

Reaction: 2 Photon (662 to 691 nm, red) + 2 Plastocyanin(Cu+) + an oxidized ferredoxin [iron-sulfur] cluster = 2 Plastocyanin(Cu2+) + a reduced ferredoxin [iron-sulfur] cluster
Not balanced or not checked.
Compounds:
- Photon (662 to 691 nm, red) (MNXM145691; biggM:photon680)
- Plastocyanin(Cu+) (MNXM145921; biggM:pcrd)
- an oxidized ferredoxin [iron-sulfur] cluster (MNXM178; metacycM:Oxidized-ferredoxins), Fe2S2*8, charge 2, SMILES [*][*][Fe+3]1([*][*])[S-2][Fe+3]([*][*])([*][*])[S-2]1
- Plastocyanin(Cu2+) (MNXM145922; biggM:pcox)
- a reduced ferredoxin [iron-sulfur] cluster (MNXM169; metacycM:Reduced-ferredoxins), Fe2S2*8, charge 1, SMILES [*][*][Fe+2]1([*][*])[S-2][Fe+3]([*][*])([*][*])[S-2]1

The same reaction in each source database:
- BiGG PSIred (Photosystem I (red light-activated)): 2 Plastocyanin(Cu2+) + Reduced ferredoxin = 2 H+ + 2 Plastocyanin(Cu+) + Oxidized ferredoxin + 2 Photon (662 to 691 nm, red)
- ModelSEED rxn35367 (photosystem I (red light-activated); R_PSIred): Oxidizedferredoxin + 2 Plastocyanin(Cu+) + 2 photon (662 to 691 nm, red) = Reducedferredoxin + 2 Plastocyanin(Cu2+)
